One subsystem of OptFlux repository model iCA1273, a genome-scale metabolic model of an organism that the file does not name: 162 reactions and 139 genes.

reaction | equation | compartment | EC | gene rule | PMID
acyl carrier protein synthase | apoprotein [acyl carrier protein] RHO + Coenzyme A → acyl carrier protein + H+ + Adenosine 3' 5' bisphosphate | cytosol | 2.7.8.7 | ECW_m2791 or ECW_m3736 | -
4 amino 4 deoxychorismate synthase | chorismate + L Glutamine → 4 amino 4 deoxychorismate + L Glutamate | cytosol | 2.6.1.85 | ECW_m3616 and ECW_m1982 | -
4 aminobenzoate synthase | 4 amino 4 deoxychorismate → 4 Aminobenzoate + H+ + Pyruvate | cytosol | 4.1.3.38 | ECW_m1204 | -
dihydropteroate synthase | 4 Aminobenzoate + 6 hydroxymethyl dihydropterin pyrophosphate → Dihydropteroate + Diphosphate | cytosol | 2.5.1.15 | ECW_m3449 | -
dihydrofolate synthase | ATP + Dihydropteroate + L Glutamate → ADP + 7 8 Dihydrofolate + H+ + Phosphate | cytosol | 6.3.2.12, 6.3.2.17 | ECW_m2504 | -
dihydrofolate reductase | 7 8 Dihydrofolate + H+ + Nicotinamide adenine dinucleotide phosphate reduced ⇌ Nicotinamide adenine dinucleotide phosphate + 5 6 7 8 Tetrahydrofolate | cytosol | 1.5.1.3 | ECW_m1771 or ECW_m0048 | -
1 deoxy D xylulose 5 phosphate synthase | Glyceraldehyde 3 phosphate + H+ + Pyruvate → CO2 + 1 deoxy D xylulose 5 phosphate | cytosol | 2.2.1.7 | ECW_m0489 | -
1 deoxy D xylulose reductoisomerase | 1 deoxy D xylulose 5 phosphate + H+ + Nicotinamide adenine dinucleotide phosphate reduced → 2 C methyl D erythritol 4 phosphate + Nicotinamide adenine dinucleotide phosphate | cytosol | 1.1.1.267 | ECW_m0169 | -
2 C methyl D erythritol 4 phosphate cytidylyltransferase | 2 C methyl D erythritol 4 phosphate + CTP + H+ → 4 cytidine 5' diphospho 2 C methyl D erythritol + Diphosphate | cytosol | 2.7.7.60 | ECW_m2953 | -
4 cytidine 5 diphospho 2 C methyl D erythritol kinase | 4 cytidine 5' diphospho 2 C methyl D erythritol + ATP → 2 phospho 4 cytidine 5' diphospho 2 C methyl D erythritol + ADP + H+ | cytosol | 2.7.1.148 | ECW_m1294 | -
2 C methyl D erythritol 2 4 cyclodiphosphate synthase | 2 phospho 4 cytidine 5' diphospho 2 C methyl D erythritol → 2 C methyl D erythritol 2 4 cyclodiphosphate + CMP | cytosol | 4.6.1.12 | ECW_m2952 | -
2C methyl D erythritol 2 4 cyclodiphosphate dehydratase | 2 C methyl D erythritol 2 4 cyclodiphosphate + Nicotinamide adenine dinucleotide reduced → 1 hydroxy 2 methyl 2 E butenyl 4 diphosphate + H2O + Nicotinamide adenine dinucleotide | cytosol | - | ECW_m2740 | -
1 hydroxy 2 methyl 2 E butenyl 4 diphosphate reductase dmpp | 1 hydroxy 2 methyl 2 E butenyl 4 diphosphate + H+ + Nicotinamide adenine dinucleotide reduced → Dimethylallyl diphosphate + H2O + Nicotinamide adenine dinucleotide | cytosol | 1.17.1.2 | ECW_m0028 | -
dimethylallyltranstransferase | Dimethylallyl diphosphate + Isopentenyl diphosphate → Geranyl diphosphate + Diphosphate | cytosol | 2.5.1.1 | ECW_m0490 | -
geranyltranstransferase | Geranyl diphosphate + Isopentenyl diphosphate → Farnesyl diphosphate + Diphosphate | cytosol | 2.5.1.10 | ECW_m0490 | -
Heme O synthase | Farnesyl diphosphate + H2O + Protoheme → Heme O + Diphosphate | cytosol | 2.5.1.- | ECW_m0500 | -
Octaprenyl pyrophosphate synthase | Farnesyl diphosphate + 5 Isopentenyl diphosphate → all trans Octaprenyl diphosphate + 5 Diphosphate | cytosol | 2.5.1.90 | ECW_m3459 | -
1 4 dihydroxy 2 naphthoate octaprenyltransferase | 1 4 Dihydroxy 2 naphthoate + H+ + all trans Octaprenyl diphosphate → 2 Demethylmenaquinol 8 + CO2 + Diphosphate | cytosol | 2.5.1.74 | ECW_m4282 | -
S adenosylmethione2 demthylmenaquinole methyltransferase menaquinone 8 | 2 Demethylmenaquinol 8 + S Adenosyl L methionine → S Adenosyl L homocysteine + H+ + Menaquinol 8 | cytosol | 2.1.1.163 | ECW_m4135 | -
Hydroxybenzoate octaprenyltransferase | 4 Hydroxybenzoate + all trans Octaprenyl diphosphate → 3 Octaprenyl 4 hydroxybenzoate + Diphosphate | cytosol | 2.5.1.39 | ECW_m4406 | -
Octaprenyl hydroxybenzoate decarboxylase | 3 Octaprenyl 4 hydroxybenzoate + H+ → 2 Octaprenylphenol + CO2 | cytosol | 4.1.1.98 | ECW_m4143 or ECW_m2500 | -
2 Octaprenylphenol hydroxylase | 2 Octaprenylphenol + 0.5 O2 → 2 Octaprenyl 6 hydroxyphenol | cytosol | - | ECW_m4137 | -
2 octaprenyl 6 hydroxyphenol methylase | 2 Octaprenyl 6 hydroxyphenol + S Adenosyl L methionine → 2 Octaprenyl 6 methoxyphenol + S Adenosyl L homocysteine + H+ | cytosol | 2.1.1.222 | ECW_m2427 | -
2 octaprenyl 6 methoxyphenol hydroxylase | 2 Octaprenyl 6 methoxyphenol + 0.5 O2 → 2 Octaprenyl 6 methoxy 1 4 benzoquinol | cytosol | - | ECW_m3160 | -
2 Octaprenyl 6 methoxy benzoquinol methylase | 2 Octaprenyl 6 methoxy 1 4 benzoquinol + S Adenosyl L methionine → 2 Octaprenyl 3 methyl 6 methoxy 1 4 benzoquinol + S Adenosyl L homocysteine + H+ | cytosol | 2.1.1.201 | ECW_m4135 | -
2 Octaprenyl 3 methyl 6 methoxy 1 4 benzoquinol hydroxylase | 2 Octaprenyl 3 methyl 6 methoxy 1 4 benzoquinol + 0.5 O2 → 2 Octaprenyl 3 methyl 5 hydroxy 6 methoxy 1 4 benzoquinol | cytosol | - | ECW_m0717 | -
3 Dimethylubiquinonol 3 methyltransferase | 2 Octaprenyl 3 methyl 5 hydroxy 6 methoxy 1 4 benzoquinol + S Adenosyl L methionine → S Adenosyl L homocysteine + H+ + Ubiquinol 8 | cytosol | 2.1.1.64 | ECW_m2427 | -
2 Octaprenyl 3 methyl 6 methoxy 1 4 benzoquinol hydroxylase anaerobic | 2 Octaprenyl 3 methyl 6 methoxy 1 4 benzoquinol + 2 ATP + 3 H2O + Nicotinamide adenine dinucleotide → 2 Octaprenyl 3 methyl 5 hydroxy 6 methoxy 1 4 benzoquinol + 2 ADP + 3 H+ + Nicotinamide adenine dinucleotide reduced + 2 Phosphate | cytosol | - | - | -
2 octaprenyl 6 methoxyphenol hydroxylase anaerobic | 2 Octaprenyl 6 methoxyphenol + 2 ATP + 3 H2O + Nicotinamide adenine dinucleotide → 2 Octaprenyl 6 methoxy 1 4 benzoquinol + 2 ADP + 3 H+ + Nicotinamide adenine dinucleotide reduced + 2 Phosphate | cytosol | - | - | -
2 Octaprenylphenol hydroxylase anaerobic | 2 Octaprenylphenol + 2 ATP + 3 H2O + Nicotinamide adenine dinucleotide → 2 Octaprenyl 6 hydroxyphenol + 2 ADP + 3 H+ + Nicotinamide adenine dinucleotide reduced + 2 Phosphate | cytosol | - | - | -
Undecaprenyl diphosphate synthase | Farnesyl diphosphate + 8 Isopentenyl diphosphate → 8 Diphosphate + Undecaprenyl diphosphate | cytosol | 2.5.1, 2.5.1.31, 2.5.1. | ECW_m0170 | -
isopentenyl diphosphate D isomerase | Isopentenyl diphosphate ⇌ Dimethylallyl diphosphate | cytosol | 5.3.3.2 | ECW_m3142 | -
1 hydroxy 2 methyl 2 E butenyl 4 diphosphate reductase ipdp | 1 hydroxy 2 methyl 2 E butenyl 4 diphosphate + H+ + Nicotinamide adenine dinucleotide reduced → H2O + Isopentenyl diphosphate + Nicotinamide adenine dinucleotide | cytosol | 1.17.1.2 | ECW_m0028 | -
Pyridoxine 5 phosphate synthase | 1 deoxy D xylulose 5 phosphate + Nicotinamide adenine dinucleotide + O Phospho 4 hydroxy L threonine → CO2 + 2 H2O + H+ + Nicotinamide adenine dinucleotide reduced + Pyridoxine 5' phosphate + Phosphate | cytosol | - | ECW_m0052 and ECW_m2792 | -
pyridoxine 5 phosphate oxidase anaerboic | Nicotinamide adenine dinucleotide + Pyridoxine 5' phosphate → H+ + Nicotinamide adenine dinucleotide reduced + Pyridoxal 5' phosphate | cytosol | - | - | -
D alanine transaminase | D Alanine + Pyridoxal 5' phosphate → Pyridoxamine 5' phosphate + Pyruvate | cytosol | - | ECW_m2777 or ECW_m0979 | -
hypothetical enyme | H2O + Pyridoxamine 5' phosphate → Phosphate + Pyridoxamine | cytosol | 3.1.3.74 | - | -
pyridoxamine kinase | ATP + Pyridoxamine → ADP + H+ + Pyridoxamine 5' phosphate | cytosol | 2.7.1.35 | ECW_m2647 | -
pyridoxamine 5 phosphate oxidase | H2O + O2 + Pyridoxamine 5' phosphate → Hydrogen peroxide + Ammonium + Pyridoxal 5' phosphate | cytosol | 1.4.3.5 | ECW_m1806 | -
alanine transaminase | L Alanine + Pyridoxal 5' phosphate → Pyridoxamine 5' phosphate + Pyruvate | cytosol | - | ECW_m0979 or ECW_m2777 | -
Pyridoxal 5 phosphate phosphatase | H2O + Pyridoxal 5' phosphate → Phosphate + Pyridoxal | cytosol | 3.1.3.74 | - | -
pyridoxal kinase | ATP + Pyridoxal → ADP + H+ + Pyridoxal 5' phosphate | cytosol | 2.7.1.35 | ECW_m2647 or ECW_m1804 | -
pyridoxine 5 phosphate oxidase | O2 + Pyridoxine 5' phosphate → Hydrogen peroxide + Pyridoxal 5' phosphate | cytosol | 1.4.3.5 | ECW_m1806 | -
Pyridoxine 5 phosphate phosphatase | H2O + Pyridoxine 5' phosphate → Phosphate + Pyridoxine | cytosol | 3.1.3.74 | - | -
pyridoxine kinase | ATP + Pyridoxine → ADP + H+ + Pyridoxine 5' phosphate | cytosol | 2.7.1.35 | ECW_m2647 | -
thiazole phosphate synthesis | ATP + L Cysteine + 1 deoxy D xylulose 5 phosphate + L Tyrosine → 4 Hydroxy benzyl alcohol + 4 Methyl 5 2 phosphoethyl thiazole + L Alanine + AMP + CO2 + H2O + H+ + Diphosphate | cytosol | - | ECW_m2756 and ECW_m4350 and (ECW_m4347 and ECW_m4348) and ECW_m0492 and ECW_m4349 | -
thiamine phosphate diphosphorylase | 2 Methyl 4 amino 5 hydroxymethylpyrimidine diphosphate + 4 Methyl 5 2 phosphoethyl thiazole + H+ → Diphosphate + Thiamin monophosphate | cytosol | 2.5.1.3 | ECW_m4351 | -
thiamine phosphate kinase | ATP + Thiamin monophosphate → ADP + Thiamine diphosphate | cytosol | 2.7.4.16 | ECW_m0486 | -
2 oxoglutarate decarboxylase | 2 Oxoglutarate + H+ + Thiamine diphosphate → CO2 + Succinate semialdehyde thiamin diphosphate anion | cytosol | 4.1.1.71 | ECW_m2456 | -
2 succinyl 6 hydroxy 2 4 cyclohexadiene 1 carboxylate synthase | Isochorismate + Succinate semialdehyde thiamin diphosphate anion → 2 Succinyl 6 hydroxy 2 4 cyclohexadiene 1 carboxylate + Pyruvate + Thiamine diphosphate | cytosol | - | ECW_m2456 | -
O succinylbenzoate CoA synthase | 2 Succinyl 6 hydroxy 2 4 cyclohexadiene 1 carboxylate → H2O + o Succinylbenzoate | cytosol | 4.2.1.113 | ECW_m2453 | -
o succinylbenzoate CoA ligase | ATP + Coenzyme A + o Succinylbenzoate → AMP + Diphosphate + O Succinylbenzoyl CoA | cytosol | 6.2.1.26 | ECW_m2452 | -
naphthoate synthase | O Succinylbenzoyl CoA → Coenzyme A + 1 4 Dihydroxy 2 naphthoate | cytosol | 4.1.3.36 | ECW_m2454 | -
thiamin pyrophosphatase | H2O + Thiamine diphosphate → H+ + Phosphate + Thiamin monophosphate | cytosol | 3.6.1, 3.6.1.-, 3.6.1.15 | ECW_m1242 | -
8 amino 7 oxononanoate synthase | L Alanine + H+ + Pimeloyl CoA ⇌ 8 Amino 7 oxononanoate + CO2 + Coenzyme A | cytosol | 2.3.1.47 | ECW_m0831 | -
adenosylmethionine 8 amino 7 oxononanoate transaminase | 8 Amino 7 oxononanoate + S Adenosyl L methionine ⇌ S Adenosyl 4 methylthio 2 oxobutanoate + 7 8 Diaminononanoate | cytosol | 2.6.1.62 | ECW_m0829 | -
dethiobiotin synthase | ATP + CO2 + 7 8 Diaminononanoate → ADP + Dethiobiotin + 3 H+ + Phosphate | cytosol | 6.3.3.3 | ECW_m0833 | -
Biotin synthase | S Adenosyl L methionine + Dethiobiotin + Sulfur S → Biotin + 5' Deoxyadenosine + H+ + L Methionine | cytosol | 2.8.1.6 | ECW_m0830 | -
5 deoxyadenosine nuclosidase | 5' Deoxyadenosine + H2O → 5' deoxyribose + Adenine | cytosol | - | ECW_m0156 | -
gamma glutamylcysteine synthetase | ATP + L Cysteine + L Glutamate → ADP + gamma L Glutamyl L cysteine + H+ + Phosphate | cytosol | 6.3.2.2 | ECW_m2887 | -
glutathione synthetase | ATP + gamma L Glutamyl L cysteine + Glycine → ADP + Reduced glutathione + H+ + Phosphate | cytosol | 6.3.2.3 | ECW_m3205 | -
formaldehyde glutathione ligase spontaneous | Formaldehyde + Reduced glutathione ⇌ hydroxymethylglutathione | cytosol | 4.4.1.22 | none (spontaneous) | -
formaldehyde dehydrogenase | hydroxymethylglutathione + Nicotinamide adenine dinucleotide ⇌ S Formylglutathione + H+ + Nicotinamide adenine dinucleotide reduced | cytosol | 1.1.1, 1.1.1.284 | ECW_m0434 | -
S Formylglutathione hydralase | S Formylglutathione + H2O → Formate + Reduced glutathione + H+ | cytosol | 3.1.2.12 | ECW_m0433 or ECW_m2355 | -
glutathione oxidoreductase | Oxidized glutathione + H+ + Nicotinamide adenine dinucleotide phosphate reduced ⇌ 2 Reduced glutathione + Nicotinamide adenine dinucleotide phosphate | cytosol | 1.8.1.7 | ECW_m3759 | -
Glutamyl tRNA synthetase | ATP + L Glutamate + tRNA Glu R → AMP + L Glutamyl tRNA Glu + Diphosphate | cytosol | 6.1.1, 6.1.1.17, 6.1.1.24 | ECW_m2631 | -
glutamyl tRNA reductase | L Glutamyl tRNA Glu + H+ + Nicotinamide adenine dinucleotide phosphate reduced → L Glutamate 1 semialdehyde + Nicotinamide adenine dinucleotide phosphate + tRNA Glu R | cytosol | 1.2.1.70 | ECW_m1296 | -
glutamate 1 semialdehyde aminotransferase | L Glutamate 1 semialdehyde ⇌ 5 Amino 4 oxopentanoate | cytosol | 5.4.3.8 | ECW_m0151 | -
porphobilinogen synthase | 2 5 Amino 4 oxopentanoate → 2 H2O + H+ + Porphobilinogen | cytosol | 4.2.1.24 | ECW_m0443 | -
hydroxymethylbilane synthase | H2O + 4 Porphobilinogen → Hydroxymethylbilane + 4 Ammonium | cytosol | 2.5.1.61, 4.3.1.8 | ECW_m4106 | -
uroporphyrinogen III synthase | Hydroxymethylbilane → H2O + Uroporphyrinogen III | cytosol | 4.2.1.75 | ECW_m4105 | -
uroporphyrinogen methyltransferase | 2 S Adenosyl L methionine + Uroporphyrinogen III → 2 S Adenosyl L homocysteine + dihydrosirohydrochlorin + H+ | cytosol | 2.1.1.107 | ECW_m4104 or ECW_m3624 | -
sirohydrochlorin dehydrogenase NAD | dihydrosirohydrochlorin + Nicotinamide adenine dinucleotide → H+ + Nicotinamide adenine dinucleotide reduced + sirohydrochlorin | cytosol | 1.3.1.76 | ECW_m3624 | -
sirohydrochlorin ferrochetalase | Fe2+ + sirohydrochlorin → 3 H+ + Siroheme | cytosol | 4.99.1.4 | ECW_m3624 | -
uroporphyrinogen decarboxylase uroporphyrinogen III | 4 H+ + Uroporphyrinogen III → 4 CO2 + Coproporphyrinogen III | cytosol | 4.1.1.37 | ECW_m4356 | -
coproporphyrinogen oxidase O2 required | Coproporphyrinogen III + 2 H+ + O2 → 2 CO2 + 2 H2O + Protoporphyrinogen IX | cytosol | 1.3.3.3 | ECW_m2664 | -
protoporphyrinogen oxidase aerobic | 1.5 O2 + Protoporphyrinogen IX → 3 H2O + Protoporphyrin | cytosol | 1.3.3.4 | ECW_m4150 | -
Ferrochelatase | Fe2+ + Protoporphyrin → 2 H+ + Protoheme | cytosol | 4.99.1.1 | ECW_m0547 | -
protoporphyrinogen oxidase anaerobic | 3 Fumarate + Protoporphyrinogen IX → Protoporphyrin + 3 Succinate | cytosol | 1.3.3.4 | ECW_m4150 | -
Oxygen Independent coproporphyrinogen III oxidase | 2 S Adenosyl L methionine + Coproporphyrinogen III → 2 CO2 + 2 5' Deoxyadenosine + 2 L Methionine + Protoporphyrinogen IX | cytosol | 1.3.98.3, 1.3.99.22 | ECW_m4169 | -
O Phospho 4 hydroxy L threonine2 oxoglutarate aminotransferase | L Glutamate + 2 Oxo 3 hydroxy 4 phosphobutanoate ⇌ 2 Oxoglutarate + O Phospho 4 hydroxy L threonine | cytosol | 2.6.1.52 | ECW_m1017 | -
4 Hydroxy L threonine synthase | H2O + O Phospho 4 hydroxy L threonine → 4 Hydroxy L threonine + Phosphate | cytosol | 4.2.3, 4.2.3.1 | ECW_m0004 | -
4 amino 2 methyl 5 phosphomethylpyrimidine synthetase | 5 amino 1 5 phospho D ribosyl imidazole + H2O + Nicotinamide adenine dinucleotide → 4 Amino 2 methyl 5 phosphomethylpyrimidine + 2 Formate + 3 H+ + Nicotinamide adenine dinucleotide reduced | cytosol | - | ECW_m4352 | -
phosphomethylpyrimidine kinase | 4 Amino 2 methyl 5 phosphomethylpyrimidine + ATP → 2 Methyl 4 amino 5 hydroxymethylpyrimidine diphosphate + ADP | cytosol | 2.7.4.7 | ECW_m2304 | -
2 Methyl 4 amino 5 hydroxymethylpyrimidine diphosphatase | 2 Methyl 4 amino 5 hydroxymethylpyrimidine diphosphate + H2O → 4 Amino 2 methyl 5 phosphomethylpyrimidine + H+ + Phosphate | cytosol | - | ECW_m0518 or ECW_m1242 | -
aspartate 1 decarboxylase | L Aspartate + H+ → beta Alanine + CO2 | cytosol | 4.1.1.11, 4.1.1.15 | ECW_m0128 | -
pantothenate synthase | beta Alanine + ATP + R Pantoate → AMP + H+ + R Pantothenate + Diphosphate | cytosol | 6.3.2.1 | ECW_m0130 | -
pantothenate kinase | ATP + R Pantothenate → D 4' Phosphopantothenate + ADP + H+ | cytosol | 2.7.1.33 | ECW_m4332 | -
phosphopantothenate cysteine ligase | D 4' Phosphopantothenate + CTP + L Cysteine → N R 4 Phosphopantothenoyl L cysteine + CMP + H+ + Diphosphate | cytosol | 6.3.2.5 | ECW_m3915 | -
phosphopantothenoylcysteine decarboxylase | N R 4 Phosphopantothenoyl L cysteine + H+ → CO2 + Pantetheine 4' phosphate | cytosol | 4.1.1.36 | ECW_m3915 | -
pantetheine phosphate adenylyltransferase | ATP + H+ + Pantetheine 4' phosphate → Dephospho CoA + Diphosphate | cytosol | 2.7.7.3 | ECW_m3910 | -
dephospho CoA kinase | ATP + Dephospho CoA → ADP + Coenzyme A + H+ | cytosol | 2.7.1.24 | ECW_m0101 | -
triphosphoribosyl dephospho CoA synthase | ATP + Dephospho CoA → 2' 5'' triphosphoribosyl 3' dephospho CoA + Adenine | cytosol | 2.4.2.52 | ECW_m0668 | -
L aspartate oxidase | L Aspartate + Ubiquinone 8 → H+ + Iminoaspartate + Ubiquinol 8 | cytosol | - | ECW_m2803 | -
quinolinate synthase | Dihydroxyacetone phosphate + Iminoaspartate → 2 H2O + Phosphate + Quinolinate | cytosol | 2.5.1.72 | ECW_m0805 | -
nicotinate nucleotide diphosphorylase carboxylating | 2 H+ + 5 Phospho alpha D ribose 1 diphosphate + Quinolinate → CO2 + Nicotinate D ribonucleotide + Diphosphate | cytosol | 2.4.2.19 | ECW_m0106 | -
Nicotinate nucleotide dimethylbenzimidazole phosphoribosyltransferase | 5 6 Dimethylbenzimidazole + Nicotinate D ribonucleotide → N1 5 Phospho alpha D ribosyl 5 6 dimethylbenzimidazole + H+ + Nicotinate | cytosol | 2.4.2.21 | ECW_m2163 | -
alpha ribazole 5 phosphate phosphatase | N1 5 Phospho alpha D ribosyl 5 6 dimethylbenzimidazole + H2O → Phosphate + N1 alpha D ribosyl 5 6 dimethylbenzimidazole | cytosol | 3.1.3.73 | ECW_m0692 | -
Adenosylcobalamin 5 phosphate synthase | Adenosine GDP cobinamide + N1 alpha D ribosyl 5 6 dimethylbenzimidazole → Adenosylcobalamin + GMP + H+ | cytosol | 2.7.8.26 | ECW_m2164 | -
cob I alamin adenosyltransferase | ATP + Cob I alamin + H+ ⇌ Adenosylcobalamin + Inorganic triphosphate | cytosol | 2.5.1.17 | ECW_m1361 | -
Cobinamide adenyltransferase | ATP + Cobinamide + H+ ⇌ Adenosyl cobinamide + Inorganic triphosphate | cytosol | 2.5.1.17 | ECW_m1361 | -
Adenosyl cobinamide kinase | Adenosyl cobinamide + ATP → Adenosyl cobinamide phosphate + ADP + H+ | cytosol | 2.7.1.156 | ECW_m2165 | -
Adenosyl cobinamide phosphate guanyltransferase | Adenosyl cobinamide phosphate + GTP + H+ → Adenosine GDP cobinamide + Diphosphate | cytosol | 2.7.7.62 | ECW_m2165 | -
nicotinic acid mononucleotide pyrophosphorylase | ATP + H2O + Nicotinate + 5 Phospho alpha D ribose 1 diphosphate → ADP + Nicotinate D ribonucleotide + Phosphate + Diphosphate | cytosol | 6.3.4.21 | ECW_m1041 | -
L aspartate oxidase | L Aspartate + Menaquinone 8 → H+ + Iminoaspartate + Menaquinol 8 | cytosol | - | ECW_m2803 | -
L aspartate oxidase | L Aspartate + Fumarate → H+ + Iminoaspartate + Succinate | cytosol | 1.5.99 | ECW_m2803 | -
L aspartate oxidase | L Aspartate + O2 → Hydrogen peroxide + H+ + Iminoaspartate | cytosol | 1.4.3.16 | ECW_m2803 | -
Biotin sulfoxide reductase | d biotin d sulfoxide + H+ + Nicotinamide adenine dinucleotide reduced → Biotin + H2O + Nicotinamide adenine dinucleotide | cytosol | - | ECW_m3823 | -
Biotin sulfoxide reductase | d biotin d sulfoxide + H+ + Nicotinamide adenine dinucleotide phosphate reduced → Biotin + H2O + Nicotinamide adenine dinucleotide phosphate | cytosol | 1.-.-.- | ECW_m3823 | -
Chorismate pyruvate lyase | chorismate → 4 Hydroxybenzoate + Pyruvate | cytosol | 4.1.3.40 | ECW_m4405 | -
3 4 Dihydroxy 2 butanone 4 phosphate synthase | D Ribulose 5 phosphate → 3 4 dihydroxy 2 butanone 4 phosphate + Formate + H+ | cytosol | 4.1.99.12 | ECW_m3307 | -
riboflavin synthase | 4 1 D Ribitylamino 5 aminouracil + 3 4 dihydroxy 2 butanone 4 phosphate → 6 7 Dimethyl 8 1 D ribityl lumazine + 2 H2O + Phosphate | cytosol | 2.5.1.78, 2.5.1.9 | ECW_m1829 | -
riboflavin synthase | 2 6 7 Dimethyl 8 1 D ribityl lumazine → 4 1 D Ribitylamino 5 aminouracil + Riboflavin | cytosol | 2.5.1.9 | ECW_m0484 | -
flavin reductase | H+ + Nicotinamide adenine dinucleotide phosphate reduced + Riboflavin → Nicotinamide adenine dinucleotide phosphate + Reduced riboflavin | cytosol | 1.5.1.30, 1.5.1.41 | (ECW_m2971 and ECW_m2972) or ECW_m4144 | -
flavin reductase NAD | H+ + Nicotinamide adenine dinucleotide reduced + Riboflavin → Nicotinamide adenine dinucleotide + Reduced riboflavin | cytosol | 1.5.1.36, 1.5.1.41 | ECW_m4144 | -
riboflavin kinase | ATP + Riboflavin → ADP + FMN + H+ | cytosol | 2.7.1.26 | ECW_m0024 | -
FMN adenylyltransferase | ATP + FMN + H+ → Flavin adenine dinucleotide oxidized + Diphosphate | cytosol | 2.7.7.2 | ECW_m0024 | -
FMN reductase | FMN + H+ + Nicotinamide adenine dinucleotide reduced → Reduced FMN + Nicotinamide adenine dinucleotide | cytosol | 1.5.1.-, 1.5.1.36, 1.5.1.39 | ECW_m1047 or ECW_m4144 | -
FMN reductase | FMN + H+ + Nicotinamide adenine dinucleotide phosphate reduced → Reduced FMN + Nicotinamide adenine dinucleotide phosphate | cytosol | 1.5.1.-, 1.5.1.38, 1.5.1.39 | ECW_m1047 or (ECW_m2971 and ECW_m2972) or ECW_m4144 | -
2 3 dihydroxybenzoylserine hydrolase | 2 3 dihydroxybenzoylserine + H2O → 2 3 Dihydroxybenzoate + L Serine | cytosol | - | - | -
2 3 dihydro 2 3 dihydroxybenzoate dehydrogenase | 2 3 Dihydro 2 3 dihydroxybenzoate + Nicotinamide adenine dinucleotide ⇌ 2 3 Dihydroxybenzoate + H+ + Nicotinamide adenine dinucleotide reduced | cytosol | 1.3.1.28 | ECW_m0651 | -
2 3 dihydroxybenzoate adenylate synthase | 2 3 Dihydroxybenzoate + ATP + H+ → 2 3 Dihydroxybenzoyl adenylate + Diphosphate | cytosol | 2.7.7.58 | ECW_m0649 | -
enterochelin synthase | 3 2 3 Dihydroxybenzoyl adenylate + 3 L seryl AMP → 6 AMP + Enterochelin + 9 H+ | cytosol | - | ECW_m0637 | -
L seryl adenylate synthase | ATP + H+ + L Serine ⇌ Diphosphate + L seryl AMP | cytosol | - | ECW_m0641 | -
1 Deoxy D xylulose kinase | ATP + 1 deoxy D xylulose → ADP + 1 deoxy D xylulose 5 phosphate + H+ | cytosol | 2.7.1 | ECW_m3838 | -
Erythrose 4 phosphate dehydrogenase | D Erythrose 4 phosphate + H2O + Nicotinamide adenine dinucleotide ⇌ 4 Phospho D erythronate + 2 H+ + Nicotinamide adenine dinucleotide reduced | cytosol | 1.2.1.72 | ECW_m3182 | -
Erythronate 4 phosphate 4per dehydrogenase | 4 Phospho D erythronate + Nicotinamide adenine dinucleotide ⇌ H+ + Nicotinamide adenine dinucleotide reduced + 2 Oxo 3 hydroxy 4 phosphobutanoate | cytosol | 1.1.1.290 | ECW_m2509 | -
FAD reductase | Flavin adenine dinucleotide oxidized + H+ + Nicotinamide adenine dinucleotide reduced → Flavin adenine dinucleotide reduced + Nicotinamide adenine dinucleotide | cytosol | 1.5.1.36, 1.5.1.37, 1.5.1.45 | ECW_m4144 | -
FAD reductase | Flavin adenine dinucleotide oxidized + H+ + Nicotinamide adenine dinucleotide phosphate reduced → Flavin adenine dinucleotide reduced + Nicotinamide adenine dinucleotide phosphate | cytosol | 1.5.1.30, 1.5.1.45 | ECW_m2971 and ECW_m2972 | -
Fe III reduction | Flavin adenine dinucleotide reduced + 2 Fe3+ → Flavin adenine dinucleotide oxidized + 2 Fe2+ + 2 H+ | cytosol | - | ECW_m4144 | -
GDP diphosphokinase | ATP + GDP → AMP + H+ + Guanosine 3' 5' bis diphosphate | cytosol | 2.7.6.5 | ECW_m2993 or ECW_m3926 | -
guanosine 3 5 bis diphosphate 3 diphosphatase | H2O + Guanosine 3' 5' bis diphosphate → GDP + Diphosphate | cytosol | 3.1.7.2 | ECW_m3926 | -
glutathione hydralase periplasmic | Reduced glutathione + H2O → Cys Gly + L Glutamate | periplasm | 3.4.19, 3.4.19.13 | ECW_m3706 | -
GTP cyclohydrolase I | GTP + H2O → 2 Amino 4 hydroxy 6 erythro 1 2 3 trihydroxypropyl dihydropteridine triphosphate + Formate + H+ | cytosol | 3.5.4.16 | ECW_m2354 | -
dihydroneopterin triphosphate 2 epimerase | 2 Amino 4 hydroxy 6 erythro 1 2 3 trihydroxypropyl dihydropteridine triphosphate ⇌ dihydromonapterin triphosphate | cytosol | 5.1.99. | ECW_m2492 | -
Dihydroneopterin triphosphate pyrophosphatase | 2 Amino 4 hydroxy 6 erythro 1 2 3 trihydroxypropyl dihydropteridine triphosphate + H2O → Dihydroneopterin monophosphate + H+ + Diphosphate | cytosol | 3.6.1.67 | ECW_m2041 or ECW_m0098 | -
Dihydroneopterin monophosphate dephosphorylase | Dihydroneopterin monophosphate + H2O → Dihydroneopterin + Phosphate | cytosol | 3.6.1, 3.6.1.- | - | -
dihydroneopterin aldolase | Dihydroneopterin → 6 hydroxymethyl dihydropterin + Glycolaldehyde | cytosol | - | ECW_m3325 | -
6 hydroxymethyl dihydropterin pyrophosphokinase | 6 hydroxymethyl dihydropterin + ATP → 6 hydroxymethyl dihydropterin pyrophosphate + AMP + H+ | cytosol | 2.7.6.3 | ECW_m0139 | -
GTP cyclohydrolase II 25drapp | GTP + 3 H2O → 2 5 Diamino 6 ribosylamino 4 3H pyrimidinone 5' phosphate + Formate + 2 H+ + Diphosphate | cytosol | 3.5.4.25 | ECW_m1371 | -
diaminohydroxyphosphoribosylaminopryrimidine deaminase 25drapp | 2 5 Diamino 6 ribosylamino 4 3H pyrimidinone 5' phosphate + H2O + H+ → 5 Amino 6 5' phosphoribosylamino uracil + Ammonium | cytosol | 3.5.4.26 | ECW_m0483 | -
5 amino 6 5 phosphoribosylamino uracil reductase | 5 Amino 6 5' phosphoribosylamino uracil + H+ + Nicotinamide adenine dinucleotide phosphate reduced → 5 Amino 6 5' phosphoribitylamino uracil + Nicotinamide adenine dinucleotide phosphate | cytosol | 1.1.1.193 | ECW_m0483 | -
pyrimidine phosphatase | 5 Amino 6 5' phosphoribitylamino uracil + H2O → 4 1 D Ribitylamino 5 aminouracil + Phosphate | cytosol | 3.1.3.-, 3.1.3.104 | - | -
GTP diphosphokinase | ATP + GTP → AMP + Guanosine 3' diphosphate 5' triphosphate + H+ | cytosol | 2.7.6.5 | ECW_m2993 | -
guanosine 5 triphosphate 3 diphosphate diphosphatase | Guanosine 3' diphosphate 5' triphosphate + H2O → H+ + Phosphate + Guanosine 3' 5' bis diphosphate | cytosol | 3.6.1.11, 3.6.1.40 | ECW_m4077 | -
hydroxyethylthiazole kinase | 4 Methyl 5 2 hydroxyethyl thiazole + ATP → 4 Methyl 5 2 phosphoethyl thiazole + ADP + H+ | cytosol | 2.7.1.50 | ECW_m2305 | -
hydroxymethylpyrimidine kinase ATP | 4 Amino 5 hydroxymethyl 2 methylpyrimidine + ATP → 4 Amino 2 methyl 5 phosphomethylpyrimidine + ADP + H+ | cytosol | 2.7.1.49 | ECW_m2304 or ECW_m2647 | -
isochorismate synthase | chorismate ⇌ Isochorismate | cytosol | 5.4.4.2 | ECW_m2457 | -
isochorismatase | H2O + Isochorismate → 2 3 Dihydro 2 3 dihydroxybenzoate + Pyruvate | cytosol | 3.3.2.1 | ECW_m0650 | -
Isochorismate Synthase | chorismate → Isochorismate | cytosol | - | ECW_m0648 | -
3 methyl 2 oxobutanoate hydroxymethyltransferase | 3 Methyl 2 oxobutanoate + H2O + 5 10 Methylenetetrahydrofolate → 2 Dehydropantoate + 5 6 7 8 Tetrahydrofolate | cytosol | 2.1.2.11 | ECW_m0131 | -
2 dehydropantoate 2 reductase | 2 Dehydropantoate + H+ + Nicotinamide adenine dinucleotide phosphate reduced → Nicotinamide adenine dinucleotide phosphate + R Pantoate | cytosol | 1.1.1.169 | ECW_m0494 or ECW_m4073 | -
NAD diphosphatase | H2O + Nicotinamide adenine dinucleotide → AMP + 2 H+ + NMN | cytosol | 3.6.1.22, 3.6.1.9 | ECW_m2640 or ECW_m4355 | -
nicotinamide nucleotide adenylyltransferase | ATP + H+ + NMN → Nicotinamide adenine dinucleotide + Diphosphate | cytosol | 2.7.7.1, 2.7.7.18 | ECW_m0693 or ECW_m4752 | -
nicotinamide nucleotide amidase | H2O + NMN → Ammonium + Nicotinate D ribonucleotide | cytosol | 3.5.1.42 | - | -
NMN nucleosidase | H2O + NMN → H+ + Nicotinamide + alpha D Ribose 5 phosphate | cytosol | 3.2.2.14 | - | -
nicotinamidase | H2O + Nicotinamide → Nicotinate + Ammonium | cytosol | 3.5.1.19 | ECW_m1937 | -
NAD kinase | ATP + Nicotinamide adenine dinucleotide → ADP + H+ + Nicotinamide adenine dinucleotide phosphate | cytosol | 2.7.1.23 | ECW_m2842 | -
NAD nucleosidase | H2O + Nicotinamide adenine dinucleotide → ADPribose + H+ + Nicotinamide | cytosol | 3.2.2.5, 3.2.2.6, 3.5.1.- | - | -
NADP phosphatase | H2O + Nicotinamide adenine dinucleotide phosphate → Nicotinamide adenine dinucleotide + Phosphate | cytosol | 3.1.3.-, 3.1.3.1, 3.1.3.2 | - | -
NAD synthase nh3 | ATP + Deamino NAD+ + Ammonium → AMP + H+ + Nicotinamide adenine dinucleotide + Diphosphate | cytosol | 6.3.1.5, 6.3.5.1 | ECW_m1909 | -
thiamine kinase | ATP + Thiamin → ADP + H+ + Thiamin monophosphate | cytosol | 2.7.1.89 | ECW_m1214 | -

Subsystem: Cofactor and Prosthetic Group Biosynthesis